Reaction: 1,2-Diacyl-sn-glycerol(14:0/22:6(4Z,7Z,10Z,13Z,16Z,19Z)) (MNXM1091509) + CDP-choline (MNXM1103046) = Phosphatidylcholine(14:0/22:6(4Z,7Z,10Z,13Z,16Z,19Z)) (MNXM1093716) + CMP (MNXM1103302)
Not balanced or not checked.
Compounds:
- 1,2-Diacyl-sn-glycerol(14:0/22:6(4Z,7Z,10Z,13Z,16Z,19Z)) (MNXM1091509; biggM:12dgr140226n3)
- CDP-choline (MNXM1103046; chebi:58779), C14H25N4O11P2, charge -1, SMILES C[N+](C)(C)CCOP(=O)([O-])OP(=O)([O-])OC[C@H]1O[C@@H](N2C=CC(N)=NC2=O)[C@H](O)[C@@H]1O
- Phosphatidylcholine(14:0/22:6(4Z,7Z,10Z,13Z,16Z,19Z)) (MNXM1093716; biggM:pc140226n3)
- CMP (MNXM1103302; chebi:60377), C9H12N3O8P, charge -2, SMILES NC1=NC(=O)N([C@@H]2O[C@H](COP(=O)([O-])[O-])[C@@H](O)[C@H]2O)C=C1

The same reaction in each source database:
- BiGG: CMP C9H12N3O8P + H+ + Phosphatidylcholine(14:0/22:6(4Z,7Z,10Z,13Z,16Z,19Z)) = CDPcholine C14H25N4O11P2 + 1,2-Diacyl-sn-glycerol(14:0/22:6(4Z,7Z,10Z,13Z,16Z,19Z))

Names: CDP-choline: diacylglycerol choline phosphotransferase (14:0/22:6(4Z,7Z,10Z,13Z,16Z,19Z))

Source identifiers: BiGG CHOPT_MYRS_DHA_c
MetaNetX MNXR155259
